THEMIS (Homo sapiens): relations recorded in Comparative Toxicogenomics Database
This database curates links between chemicals and genes. Its gene-to-gene pairs are inferred by rule, often only because both genes are linked to the same chemical, so the cited papers may not show a direct effect.

THEMIS has its state changed by CXCL8 [PMID 25435355, 28238931]; HSPA1A [PMID 25435355, 31730894].
THEMIS is affected by Arsenic Trioxide [PMID 26705709]; Zinc deficiency [PMID 22171008]; aflatoxin B1 [PMID 27153756]; benzo[a]pyrene [PMID 25435355, 27901495]; bisphenol A [PMID 31601247]; diuron [PMID 35967413]; nickel atom [PMID 24768652, 25583101].